2-deoxy-D-ribose 1-phosphate degradation in Staphylococcus aureus (strain Mu3 / ATCC 700698)

Class: Carbohydrate degradation

Sub-pathway: D-glyceraldehyde 3-phosphate and acetaldehyde from 2-deoxy-alpha-D-ribose 1-phosphate
Step 1 of 2: Phosphopentomutase, gene deoB (SAHV_0138), UniProt A7WXA5, EC 5.4.2.7
  2-deoxy-alpha-D-ribose 1-phosphate = 2-deoxy-D-ribose 5-phosphate [RHEA:27658]
  alpha-D-ribose 1-phosphate = D-ribose 5-phosphate [RHEA:18793]
  Cofactors: Mn(2+)
  Location: Cytoplasm
  Evidence for the pathway: by sequence model
